Curated chemical-gene interactions, Comparative Toxicogenomics Database
Organism: Mus musculus

Interactions in context:
- the compound inhibits the reaction [Lipopolysaccharides results in increased secretion of CCL11 protein] (PMID 32800949)
- the compound inhibits the reaction [Lipopolysaccharides results in increased secretion of CCL2 protein] (PMID 32800949)
- the compound inhibits the reaction [Lipopolysaccharides results in increased secretion of CXCL5 protein] (PMID 32800949)
- the compound inhibits the reaction [Lipopolysaccharides results in increased secretion of IL10 protein] (PMID 32800949)
- the compound inhibits the reaction [Lipopolysaccharides results in increased secretion of IL12B protein] (PMID 32800949)
- the compound inhibits the reaction [Lipopolysaccharides results in increased secretion of IL15 protein] (PMID 32800949)
- the compound inhibits the reaction [Lipopolysaccharides results in increased secretion of IL17A protein] (PMID 32800949)
- the compound inhibits the reaction [Lipopolysaccharides results in increased secretion of IL2 protein] (PMID 32800949)
- the compound inhibits the reaction [Lipopolysaccharides results in increased phosphorylation of MAPK8 protein] (PMID 32800949)
- the compound inhibits the reaction [Lipopolysaccharides results in increased phosphorylation of MAPK9 protein] (PMID 32800949)
- the compound inhibits the reaction [Lipopolysaccharides results in increased secretion of TNF protein] (PMID 32800949)

Effects on cell and tissue processes:
- the compound inhibits the reaction [Lipopolysaccharides results in increased lipid oxidation], in RAW 264.7 Cells (PMID 32800949)
- the compound inhibits the reaction [[Lipopolysaccharides results in increased lipid oxidation] which results in increased abundance of Lipid Peroxides], in RAW 264.7 Cells (PMID 32800949)
- the compound inhibits the reaction [Lipopolysaccharides results in increased negative regulation of cell population proliferation], in RAW 264.7 Cells (PMID 32800949)
- the compound inhibits the reaction [Lipopolysaccharides results in increased negative regulation of mitochondrial membrane potential], in RAW 264.7 Cells (PMID 32800949)
- the compound inhibits the reaction [Lipopolysaccharides results in increased positive regulation of apoptotic process], in RAW 264.7 Cells (PMID 32800949)
- the compound inhibits the reaction [Lipopolysaccharides results in increased positive regulation of inflammatory response], in RAW 264.7 Cells (PMID 32800949)
- the compound inhibits the reaction [Lipopolysaccharides results in increased positive regulation of NF-kappaB transcription factor activity], in RAW 264.7 Cells (PMID 32800949)
- the compound inhibits the reaction [Lipopolysaccharides results in increased positive regulation of nitric oxide biosynthetic process], in RAW 264.7 Cells (PMID 32800949)
- the compound inhibits the reaction [Lipopolysaccharides results in increased positive regulation of p38MAPK cascade], in RAW 264.7 Cells (PMID 32800949)
- the compound inhibits the reaction [Lipopolysaccharides results in increased positive regulation of protein localization to nucleus], in RAW 264.7 Cells (PMID 32800949)
- the compound inhibits the reaction [[Lipopolysaccharides results in increased positive regulation of protein localization to nucleus] which affects the localization of RELA protein modified form], in RAW 264.7 Cells (PMID 32800949)
- the compound inhibits the reaction [Lipopolysaccharides results in increased positive regulation of reactive oxygen species biosynthetic process], in RAW 264.7 Cells (PMID 32800949)

Compound: 2'-hydroxyflavanone (MeSH C520534)
